a 4-chloro-3-methylpent-2-enedioyl-ACPI domain within [CurA pks] (cpd48508) in ModelSEED biochemistry

formula C20H30ClN3O11PR2S, charge -1; SMILES *[NH2+][C@@H](COP(=O)([O-])OCC(C)(C)[C@@H](O)C(=O)NCCC(=O)NCCSC(=O)/C=C(\C)C(Cl)C(=O)[O-])C(*)=O

MetaCyc 4-Chloro-3-methylpent-2-enedioyl-CurA-ACPI-Domain

Formed in:
- an (S)-4-chloro-3-hydroxy-3-methylglutaryl-ACPI domain within [CurA pks] <=> H2O + a 4-chloro-3-methylpent-2-enedioyl-ACPI domain within [CurA pks] (rxn57924)
Consumed in:
- H+ + a 4-chloro-3-methylpent-2-enedioyl-ACPI domain within [CurA pks] <=> CO2 + a 4-chloro-3-methylbut-2-enoyl-ACPI domain within [CurA pks] (rxn58201)